MNXR101294: reaction in the MetaNetX namespace

Reaction: 2 UDP (MNXM1102128) + N2bdl4n4m2masn (MNXM164987) = 2 UDP-N-acetyl-alpha-D-glucosamine (MNXM1104529) + L4n4m2masn (MNXM162680)
Not balanced or not checked.
Compounds:
- UDP (MNXM1102128; chebi:58223), C9H11N2O12P2, charge -3, SMILES O=C1C=CN([C@@H]2O[C@H](COP(=O)([O-])OP(=O)([O-])[O-])[C@@H](O)[C@H]2O)C(=O)N1
- N2bdl4n4m2masn (MNXM164987; biggM:n2bdl4n4m2masn)
- UDP-N-acetyl-alpha-D-glucosamine (MNXM1104529; chebi:57705), C17H25N3O17P2, charge -2, SMILES CC(=O)N[C@H]1[C@@H](OP(=O)([O-])OP(=O)([O-])OC[C@H]2O[C@@H](N3C=CC(=O)NC3=O)[C@H](O)[C@@H]2O)O[C@H](CO)[C@@H](O)[C@@H]1O
- L4n4m2masn (MNXM162680; biggM:l4n4m2masn)

The same reaction in each source database:
- BiGG M1613N1614N3T1g: 2 H+ + 2 UDP C9H11N2O12P2 + N2bdl4n4m2masn[g] = 2 UDP-N-acetyl-D-glucosamine + L4n4m2masn[g]
